ALG2 (SGD:S000003033)
GO-CAM causal activity model. Organism: Saccharomyces cerevisiae S288C.

Annotated activities:
- ALG2 has GDP-Man:Man(1)GlcNAc(2)-PP-Dol alpha-1,3-mannosyltransferase activity [PMID 16878994]
- ALG2 has initiation-specific glycolipid 1,6-alpha-mannosyltransferase activity [PMID 16878994]
- ALG2 acts in dolichol-linked oligosaccharide biosynthetic process [PMID 16878994]
Other statements:
- ALG2 (located in endoplasmic reticulum) [PMID 26928762]